MNXR157101: Exchange of Sphingomyelin (D18:0/24:1)

Reaction: Sm (D18:0/24:1), Sphingomyelin (MNXM744886) [side 1] = Sm (D18:0/24:1), Sphingomyelin (MNXM744886) [side 2]
Mass and charge balanced. Transport between compartments.
Compounds:
- Sm (D18:0/24:1), Sphingomyelin (MNXM744886; biggM:sphmyln180241_hs), C47H96N2O6P, charge 1, SMILES CCCCCCCC/C=C/CCCCCCCCCCCCCC(=O)NC(COP(=O)(O)OCC[N+](C)(C)C)C(O)CCCCCCCCCCCCCCC

The same reaction in each source database:
- BiGG EX_sphmyln180241_hs_e (Exchange of Sphingomyelin (D18:0/24:1)): Sm (D18:0/24:1), Sphingomyelin [model boundary] = Sm (D18:0/24:1), Sphingomyelin [extracellular]
- BiGG SPHMYLN180241_hs_SECt (Transport of Sphingomyelin (D18:0/24:1)): Sm (D18:0/24:1), Sphingomyelin [extracellular] = Sm (D18:0/24:1), Sphingomyelin [cytosol]
